Curated chemical-gene interactions, Comparative Toxicogenomics Database
Organism: organism not stated

The compound results in increased expression of protein:
- HSPA5 (PMID 8818631)

Interactions in context:
- INS protein results in increased transport of the compound (PMID 2673889)
- INS protein results in increased uptake of the compound (PMID 11334413, 17785466, 29991592)
- NR4A3 protein promotes the reaction [[INS protein results in increased localization of SLC2A4 protein] which results in increased uptake of the compound] (PMID 17785466)
- NR4A3 protein promotes the reaction [INS protein results in increased uptake of the compound] (PMID 17785466)
- oxophenylarsine inhibits the reaction [INS protein results in increased transport of the compound] (PMID 2673889)
- Sphingosine inhibits the reaction [INS protein results in increased transport of the compound] (PMID 2673889)
- Staurosporine inhibits the reaction [INS protein results in increased transport of the compound] (PMID 2673889)
- TNF protein inhibits the reaction [INS protein results in increased uptake of the compound] (PMID 29991592)
- Troglitazone promotes the reaction [INS protein results in increased uptake of the compound] (PMID 11334413)
- Wortmannin inhibits the reaction [INS protein results in increased uptake of the compound] (PMID 11334413)
- MAP2K1 protein results in decreased susceptibility to the compound (PMID 16701555)
- U 0126 inhibits the reaction [MAP2K1 protein results in decreased susceptibility to the compound] (PMID 16701555)
- SLC2A1 protein results in increased uptake of the compound (PMID 23396969)
- SLC2A2 protein results in increased uptake of the compound (PMID 23396969)

Effects on cell and tissue processes:
- diethyl malate inhibits the reaction [GPX4 protein inhibits the reaction [the compound results in increased apoptotic process]], in Fibroblasts, Cell Line (PMID 10506188)
- GPX4 protein inhibits the reaction [the compound results in increased apoptotic process], in Fibroblasts, Cell Line (PMID 10506188)
- the compound results in decreased glycolytic process, in Heart, Cells, Cultured (PMID 1115360)
- Cannabinoids inhibits the reaction [the compound results in increased positive regulation of gastric acid secretion] (PMID 27261847)
- the compound results in increased positive regulation of gastric acid secretion (PMID 27261847)
- the compound promotes the reaction [Halothane results in decreased regulation of heart rate], in Heart, Cells, Cultured (PMID 1115360)

Compound: Deoxyglucose (MeSH D003847)
